SynGO synapse annotation of Atp6v1c1
GO-CAM causal activity model. Organism: Mus musculus.
Rationale: This annotation is part of a systematic annotation of all synaptic vesicle V-ATPases. Rationale: The luminal V-ATPase is known to be present in the membrane of synaptic vesicles where it drives the import of neurotransmitter molecules via a range of antiporter protein complexes (PMID:28383767). The mammalian V-ATPases consists of a peripheral V1 domain and an integral V0 domain that together play a role in synaptic vesicle proton loading (PMID: 16524922, 32165585). The V1 domain is known to be involved in ATP hydrolysis while the V0 domain is known to be involved in proton translocation across the synaptic vesicle membrane. The annotated paper explores the role of V-ATPase in synaptic vesicle proton loading with regards to synaptic vesicle endo/exocytosis. Figure 1B: V-ATPase tagged subunits expressed in hippocampal neurons shows a punctate fluorescent pattern and colocalises with presynaptic marker Synaptobrevin2-pHluorin (Syb2-pHl) indicating a localisation in presynaptic boutons. Figure 4A and S4: Fluorescence recovery curves of GFP-V1B2 show a decrease in ampltidue in silence conditions (0 mM Ca2+, 1 mM TTX) compared to a depolarised condition (45 mM K+). Similar profiles were observed for subunits GFP-V1A and GFP-V1H. Upon lumenal pH neutralisation (NH4Cl) and alkalinization (FCCP) conditions, fluorescence recovery of GFP-V1B2 is almost completely abolished indicating a crucial role of intravesicular pH as a regulator of V-ATPase assembly at presynaptic boutons. Figure 5A-C: A significant decrease in cumulative exocytosis amplitude is observed in the presence of SaliPhe (70% for V0c-pHl and 65% for Syb2-pHl) indicating that pharmocologically locking the assembly of V-ATPase leads to a decline in release. Figure 7E: Schematic depicts the role of V-ATPase assembly/disassembly in NT uptake coupled to the SV exo/endocytosis cycle.". Experimental description: Dissociated hippocampal cultures from postnatal day 0

Annotated activities:
1. activity of Atp6v1c1 [PMID 28793259]
   part of: synaptic vesicle lumen acidification (occurs in hippocampal formation) [PMID 28793259]

Gene products: Atp6v1c1